MNXR105884: Y+LAT2 Utilized transport

Reaction: L-valine [side 1] + Na(+) [side 1] + L-arginine [side 2] = L-valine [side 2] + Na(+) [side 2] + L-arginine [side 1]
Mass and charge balanced. Transport between compartments.

The same reaction in each source database:
- BiGG r1973 (Y+LAT2 Utilized transport): Sodium [cytosol] + L-Valine [cytosol] + L-Arginine [extracellular] = L-Arginine [cytosol] + Sodium [extracellular] + L-Valine [extracellular]
- VMH r1973: Sodium [extracellular] + L-arginine [cytosol] + L-valine [extracellular] => Sodium [cytosol] + L-arginine [extracellular] + L-valine [cytosol]
